# Monothioglycerol (NF)
KEGG drug D05075

Properties
Formula: C3H8O2S
Exact mass: 108.0245
Mol weight: 108.16

Efficacy
Pharmaceutic aid (preservative)

Cross-references
CAS: 96-27-5
PubChem: 47206802
ChEBI: 74537
LigandBox: D05075
NIKKAJI: J3.966G
